A biosynthetic gene cluster
Organism: Streptomyces hiroshimensis (NCBI taxon 66424)
Biosynthetic class: other
Locus: MK256951.1
Annotation: completeness unknown, quality questionable, entry retired (Duplicate of BGC0001972).

Genes, in cluster order
- Shi4213 (AZS52672.1; 318 aa, + strand): F420-dependent LLM class oxidoreductase. predicted role: biosynthetic, additional
- Shi4214 (AZS52673.1; 183 aa, + strand): type 1 glutamine amidotransferase
- Shi4215 (AZS52674.1; 227 aa, + strand): uracil-DNA glycosylase
- Shi4216 (AZS52675.1; 356 aa, + strand): PE-PGRS family protein
- Shi4217 (AZS52676.1; 139 aa, + strand): XRE family transcriptional regulator
- Shi4218 (AZS52677.1; 961 aa, + strand): LuxR family transcriptional regulator. predicted role: regulatory
- Shi4219 (AZS52678.1; 232 aa, - strand): GTP cyclohydrolase II
- Shi4220 (AZS52679.1; 491 aa, - strand): putative multidrug resistance efflux protein. predicted role: transport
- Shi4221 (AZS52680.1; 101 aa, + strand): regulatory protein ArsR. predicted role: regulatory
- Shi4222 (AZS52681.1; 247 aa, - strand): class I SAM-dependent methyltransferase. predicted role: biosynthetic, additional
- Shi4223 (AZS52682.1; 401 aa, - strand): XdhC/CoxI family protein
- Shi4224 (AZS52683.1; 757 aa, - strand): xanthine dehydrogenase subunit D. predicted role: biosynthetic, additional
- Shi4225 (AZS52684.1; 160 aa, - strand): 2Fe-2S-binding protein
- Shi4226 (AZS52685.1; 303 aa, - strand): carbon monoxide dehydrogenase
- Shi4227 (AZS52686.1; 285 aa, - strand): class I SAM-dependent methyltransferase. predicted role: biosynthetic, additional
- Shi4228 (AZS52687.1; 945 aa, - strand): TetR family transcriptional regulator. predicted role: regulatory
- Shi4229 (AZS52688.1; 221 aa, - strand): TetR/AcrR family transcriptional regulator. predicted role: regulatory
- Shi4230 (AZS52689.1; 455 aa, + strand): MFS transporter. predicted role: transport
- Shi4231 (AZS52690.1; 200 aa, + strand): NADPH-dependent FMN reductase
- Shi4232 (AZS52691.1; 246 aa, - strand): class I SAM-dependent methyltransferase. predicted role: biosynthetic, additional
- Shi4233 (AZS52692.1; 406 aa, - strand): flavodoxin family protein
- Shi4234 (AZS52693.1; 376 aa, - strand): RibD-like protein. predicted role: biosynthetic, additional
- Shi4235 (AZS52694.1; 330 aa, - strand): formylglycine generating enzyme-like protein. predicted role: other
- Shi4236 (AZS52695.1; 432 aa, - strand): SGNH/GDSL hydrolase family protein
- Shi4237 (AZS52696.1; 241 aa, - strand): class I SAM-dependent methyltransferase
- Shi4238 (AZS52697.1; 562 aa, - strand): WD40-like protein. predicted role: other
- Shi4239 (AZS52698.1; 232 aa, - strand): GTP cyclohydrolase II
- Shi4240 (AZS52699.1; 130 aa, + strand): hypothetical protein

References: PMID 30565634

This cluster makes fervenulin (MIBiG BGC0001973).

Compounds
- fervenulin: C7H7N5O2, 193.0600 Da; SMILES CN1C2=C(C(=O)N(C1=O)C)N=CN=N2; bioactivity: anthelmintic, antibacterial, antifungal; database ids pubchem:249646

See also: BGC0001972